1-naphthol
organism not stated, Comparative Toxicogenomics Database, MeSH C029350

1-naphthol results in increased activity of protein:
- ESR2 (PMID 22989670)

Interactions in context:
- Fulvestrant inhibits the reaction [1-naphthol results in increased activity of ESR2 protein] (PMID 22989670)
